Antibiotic JI-20A
KEGG compound C17704
Also called: JI-20A

[Properties]
Formula: C19H39N5O9
Exact mass: 481.2748
Mol weight: 481.54

[Reactions]
6'-Oxogentamicin X2 + L-Glutamate <=> Antibiotic JI-20A + 2-Oxoglutarate (R11297, EC 2.6.1.-)
Antibiotic JI-20A <=> Gentamicin C1a (R11302)

[Pathways]
Neomycin, kanamycin and gentamicin biosynthesis (map00524)
Biosynthesis of secondary metabolites (map01110)

[Cross-references]
CAS: 51846-97-0
PubChem: 96024034
PDB-CCD: JIA[PDBj]
NIKKAJI: J87.136B
